PC: innate immunity interactions
Curated in InnateDB. Organism: Homo sapiens.

- ADRB2 interacts with PC (physical association). coimmunoprecipitation, epithelial cell, embryonic kidney cell line, PMID 23798571; affinity chromatography technology, PMID 23798571